Transcription factor: HNRNPD (heterogeneous nuclear ribonucleoprotein D)
Species: Homo sapiens
Database: TRRUST v2
Content: regulatory links found by sentence-based text mining and checked by hand

Targets, direction not stated (1):
- KLF2 (KLF transcription factor 2): PMID 15835916
